TNF: innate immunity interactions
Curated in InnateDB. Organism: Homo sapiens.

A2M interacts with TNF (physical association). comigration in non denaturing gel electrophoresis, PMID 9780213
CHUK interacts with TNF (physical association). pull down, epithelial cell, cervical cancer cell line, PMID 19287455; affinity chromatography technology, PMID 20005846
CREM interacts with TNF (transcriptional regulation; TNF dna). electrophoretic mobility supershift assay, thymus, PMID 9545284
Complex of 3 interactors (physical association). cross-linking study, PMID 1331108
Complex of 3 interactors (physical association). solid phase assay, PMID 12387878; surface plasmon resonance, PMID 12387878
Complex of 3 interactors (physical association). tandem affinity purification, embryonic kidney cell line, PMID 14743216; surface plasmon resonance, PMID 11448951; pull down, epithelial cell, cervical cancer cell line, PMID 19287455; affinity chromatography technology, PMID 15485837; affinity chromatography technology, PMID 14743216; solid phase assay, PMID 7852363
Complex of 3 interactors (physical association; TNF dna). chromatin immunoprecipitation assay, monocyte, peripheral blood, PMID 21245135
Complex of 3 interactors (physical association; TNF dna). chromatin immunoprecipitation assay, peripheral blood, PMID 21245135
Complex of 3 interactors (physical association; TNF dna). electrophoretic mobility shift assay, epithelial cell, osteosarcoma cell line, PMID 15793005
Complex of 3 interactors (physical association; TNF dna). unspecified method, PMID 8816436; unspecified method, PMID 16027109; chromatin immunoprecipitation assays, T cell, T-lymphocyte cell line, PMID 11485737; chromatin immunoprecipitation assay, T cell, T-lymphocyte cell line, PMID 11485737
Complex of 3 interactors (physical association; TNF rna). nucleic acid uv cross-linking assay, epithelial cell, cervical cancer cell line, PMID 15175153; ribonuclease assay, T cell, T-lymphocyte cell line, PMID 15175153
Complex of 3 interactors (physical interaction; TNF as self, TNF as self, TNF as self). x-ray crystallography, PMID 2922050; mass spectrometry studies of complexes, PMID 16284179
Complex of 3 interactors (physical interaction; TNF dna). DNase I footprinting, PMID 16027109
Complex of 3 interactors (physical interaction; TNF dna). DNase I footprinting, PMID 16027109; electrophoretic mobility shift assay, PMID 16027109
Complex of 5 interactors (physical association). anti tag coimmunoprecipitation, epithelial cell, connective tissue, PMID 12887920
Complex of 6 interactors (physical association). affinity chromatography technology, epithelial cell, embryonic kidney cell line, PMID 18949366
Complex of 6 interactors (physical association). anti tag coimmunoprecipitation, epithelial cell, connective tissue, PMID 12887920
EGR1 interacts with TNF (physical association; TNF dna). unspecified method, PMID 9211933; chromatin immunoprecipitation array, monocyte, peripheral blood, PMID 19374776
EGR1 interacts with TNF (transcriptional regulation; EGR1 dna, TNF dna). electrophoretic mobility shift assay, PMID 12560487
EGR4 interacts with TNF (transcriptional regulation; TNF dna). electrophoretic mobility shift assay, PMID 12560487
EIF2C2 interacts with TNF (physical association; EIF2C2 dna, TNF dna). coimmunoprecipitation, monocyte, peripheral blood, PMID 21562054
ELAVL1 interacts with TNF (physical association; TNF rna). electrophoretic mobility supershift assay, monocyte, histiocytic lymphoma cell, PMID 16935932
EP300 interacts with TNF (physical association; TNF dna). chromatin immunoprecipitation assays, T cell, T-lymphocyte cell line, PMID 15286281
ETS1 interacts with TNF (physical association; TNF dna). unspecified method, PMID 10913190; DNase I footprinting, PMID 11909956; chromatin immunoprecipitation assay, monocyte, peripheral blood, PMID 16199883
EZH2 interacts with TNF (physical association; TNF dna). chromatin immunoprecipitation assay, lymphocyte, chronic myeloid leukemia cell line, PMID 24567534
IRF3 interacts with TNF (physical association; TNF dna). chromatin immunoprecipitation assays, monocyte, monocytic leukemia cell line, PMID 18713975
JUN interacts with TNF (physical association; TNF dna). unspecified method, PMID 9566900; chromatin immunoprecipitation assay, monocyte, peripheral blood, PMID 16199883
LRRFIP1 interacts with TNF (physical association; TNF dna). chromatin immunoprecipitation assay, monocyte, peripheral blood, PMID 16199883; chromatin immunoprecipitation assay, lymphocyte, chronic myeloid leukemia cell line, PMID 24567534
MIR187 interacts with TNF (transcriptional regulation; MIR187 rna, TNF rna). enzymatic study, epithelial cell, embryonic kidney cell line, PMID 23071313
MIR203 interacts with TNF (transcriptional regulation; MIR203 rna, TNF rna). enzymatic study, epithelial cell, embryonic kidney cell line, PMID 22917968
NFATC2 interacts with TNF (transcriptional regulation; TNF dna). electrophoretic mobility shift assay, PMID 12560487
RBM4 interacts with TNF (physical association; TNF dna). coimmunoprecipitation, monocyte, peripheral blood, PMID 21562054
RELA interacts with TNF (physical association; TNF dna). chromatin immunoprecipitation assay, monocyte, peripheral blood, PMID 16199883; chromatin immunoprecipitation assay, monocyte, peripheral blood, PMID 21245135; chromatin immunoprecipitation assay, macrophage, PMID 21602809; chromatin immunoprecipitation assay, macrophage, spleen, PMID 23195252; chromatin immunoprecipitation assay, synovial cell, synovial tissue, PMID 25888873
RIPK1 interacts with TNF (physical association). anti tag coimmunoprecipitation, epithelial cell, connective tissue, PMID 12887920; affinity chromatography technology, PMID 12753742; affinity chromatography technology, PMID 20005846; affinity chromatography technology, PMID 21331077; affinity chromatography technology, PMID 16603398; affinity chromatography technology, PMID 23032187; affinity chromatography technology, PMID 22675546; affinity chromatography technology, PMID 24726327; affinity chromatography technology, PMID 24980434; pull down, PMID 23955153
SIRT1 interacts with TNF (transcriptional regulation; TNF dna). chromatin immunoprecipitation assay, monocyte, peripheral blood, PMID 21245135
SP1 physically interacts with TNF (physical interaction; TNF dna). electrophoretic mobility shift assay, PMID 12560487
SUZ12 interacts with TNF (physical association; TNF dna). chromatin immunoprecipitation assay, lymphocyte, chronic myeloid leukemia cell line, PMID 24567534
TNF interacts with CEBPB (transcriptional regulation; TNF dna). chromatin immunoprecipitation assay, macrophage, PMID 24012417
TNF interacts with CREBBP (transcriptional regulation; TNF dna). chromatin immunoprecipitation assay, macrophage, PMID 24012417
TNF interacts with EP300 (transcriptional regulation; TNF dna). chromatin immunoprecipitation assay, macrophage, PMID 24012417
TNF interacts with IRF1 (transcriptional regulation; TNF dna). chromatin immunoprecipitation assay, macrophage, PMID 24012417
TNF interacts with NFKB2 (physical association; NFKB2 dna, TNF dna). chromatin immunoprecipitation assay, macrophage, spleen, PMID 23195252
TNF interacts with POLR2A (transcriptional regulation; TNF dna). chromatin immunoprecipitation assay, macrophage, PMID 24012417
TNF interacts with POLR2F (transcriptional regulation; TNF dna). chromatin immunoprecipitation assay, lymphocyte, Burkitt lymphoma cell line, PMID 23994473
TNF interacts with REL (physical association; TNF dna). unspecified method, PMID 9211933; chromatin immunoprecipitation assay, macrophage, spleen, PMID 23195252
TNF interacts with RELA (transcriptional regulation; TNF dna). chromatin immunoprecipitation assay, macrophage, PMID 24012417
TNF interacts with STAT1 (transcriptional regulation; TNF dna). chromatin immunoprecipitation assay, macrophage, PMID 24012417
TNF interacts with TBP (transcriptional regulation; TNF dna). chromatin immunoprecipitation assay, macrophage, PMID 24012417
TNF interacts with TNFRSF1A (physical association). anti tag coimmunoprecipitation, embryonic kidney cell line, PMID 2158863; solid phase assay, PMID 7852363; surface plasmon resonance, PMID 11448951; pull down, epithelial cell, cervical cancer cell line, PMID 19287455; affinity chromatography technology, PMID 15485837; affinity chromatography technology, PMID 12753742; affinity chromatography technology, PMID 12887920; affinity chromatography technology, PMID 14743216; affinity chromatography technology, PMID 23032187; affinity chromatography technology, PMID 22675546; tandem affinity purification, PMID 14743216; proximity ligation assay, PMID 25241761; affinity chromatography technology, PMID 23746843; affinity chromatography technology, PMID 24726327; affinity chromatography technology, PMID 24980434
TNF physically associates with TNF (physical association). cross-linking study, PMID 1331108
TNFRSF1A physically interacts with TNF (physical interaction). tandem affinity purification, embryonic kidney cell line, PMID 14743216; coimmunoprecipitation, monocyte, histiocytic lymphoma cell, PMID 2848815; pull down, PMID 22099304; far western blotting, PMID 7852363; biochemical, PMID 2170974; affinity chromatography technology, PMID 2158863; surface plasmon resonance, PMID 24070898; anti bait coimmunoprecipitation, PMID 2848815; far western blotting, PMID 2170559; pull down, PMID 8288897; pull down, PMID 9568681; pull down, PMID 1310388; pull down, PMID 8182064; surface plasmon resonance, PMID 22801493; pull down, PMID 23955153; pull down, PMID 20080539
TRADD interacts with TNF (physical association). anti tag coimmunoprecipitation, epithelial cell, connective tissue, PMID 12887920; pull down, epithelial cell, cervical cancer cell line, PMID 19287455; affinity chromatography technology, PMID 12753742; affinity chromatography technology, PMID 15485837; affinity chromatography technology, PMID 12887920; affinity chromatography technology, PMID 20005846; affinity chromatography technology, PMID 16603398; affinity chromatography technology, PMID 23732909; affinity chromatography technology, PMID 24980434; pull down, PMID 23955153
TRAF2 interacts with TNF (physical association). pull down, epithelial cell, cervical cancer cell line, PMID 19287455; affinity chromatography technology, PMID 15485837; affinity chromatography technology, PMID 12887920; affinity chromatography technology, PMID 20005846; affinity chromatography technology, PMID 16603398; affinity chromatography technology, PMID 24980434; pull down, PMID 23955153
ZFP36 interacts with TNF (physical association; TNF dna). electrophoretic mobility shift assay, epithelial cell, embryonic kidney cell line, PMID 24253039; saturation binding, epithelial cell, embryonic kidney cell line, PMID 24253039